Pathway: lipid IV(A) biosynthesis
Organism: Burkholderia orbicola (strain MC0-3)

Class: Glycolipid biosynthesis

Sub-pathway: lipid IV(A) from (3R)-3-hydroxytetradecanoyl-[acyl-carrier-protein] and UDP-N-acetyl-alpha-D-glucosamine
Step 1 of 6: Acyl-[acyl-carrier-protein]--UDP-N-acetylglucosamine O-acyltransferase, gene lpxA (Bcenmc03_2027), UniProt B1JUD8, EC 2.3.1.129
  a (3R)-hydroxyacyl-[ACP] + UDP-N-acetyl-alpha-D-glucosamine = a UDP-3-O-[(3R)-3-hydroxyacyl]-N-acetyl-alpha-D-glucosamine + holo-[ACP] [RHEA:67812]
  Location: Cytoplasm
  Evidence for the pathway: by sequence model
Step 2 of 6: UDP-3-O-acyl-N-acetylglucosamine deacetylase, gene lpxC (Bcenmc03_0537), UniProt B1JV85, EC 3.5.1.108
  a UDP-3-O-[(3R)-3-hydroxyacyl]-N-acetyl-alpha-D-glucosamine + H2O = a UDP-3-O-[(3R)-3-hydroxyacyl]-alpha-D-glucosamine + acetate [RHEA:67816]
  Cofactors: Zn(2+)
  Function: Catalyzes the hydrolysis of UDP-3-O-myristoyl-N-acetylglucosamine to form UDP-3-O-myristoylglucosamine and acetate, the committed step in lipid A biosynthesis.
  Evidence for the pathway: by sequence model
Step 6 of 6: Tetraacyldisaccharide 4'-kinase, gene lpxK (Bcenmc03_2569), UniProt B1JXF5, EC 2.7.1.130
  a lipid A disaccharide + ATP = a lipid IVA + ADP + H(+) [RHEA:67840]
  Evidence for the pathway: by sequence model
